Organism: Homo sapiens
Category: Metabolite Pathway / Drug Action

Compounds and other labels in the diagram
Enoxacin

Pathway: Enoxacin Drug Metabolism Action Pathway (SMP0142921)